Ortholog: transmembrane protein 237
KEGG ortholog K22765
Symbol: TMEM237

Diseases:
* Joubert syndrome and related disorders (H00530)

Functional classification:
* KEGG Orthology (KO) > Brite Hierarchies > Protein families: signaling and cellular processes > Cilium and associated proteins
* Cilium and associated proteins > Primary cilia and associated proteins > MKS complex

Genes in model organisms:
* Homo sapiens (human): TMEM237
* Mus musculus (house mouse): Tmem237
* Rattus norvegicus (rat): Tmem237
* Danio rerio (zebrafish): tmem237b, tmem237a

References:
* Huang L et al. TMEM237 is mutated in individuals with a Joubert syndrome related disorder and expands the role of the TMEM family at the ciliary transition zone. Am J Hum Genet 89:713-30 (2011) doi:10.1016/j.ajhg.2011.11.005
